Regulon: T-box(Met) regulon
Species: Clostridium nexile DSM 1787
Database: RegPrecise 3
Biological process: Amino acid metabolism
Effector: Met-tRNA
Regulator family: RF00230
Regulog: T-box(Met) - Clostridiaceae
Regulator type: RNA regulatory element
Size: 1 genes in 1 operons
Method: comparative genomics reconstruction; positions are relative to the first gene's start codon

Regulated operons:
- metS. Element: AGGAAACGCAATGAT... at -267 (score 75.5). Genes: metS (CLONEX_03592): Methionyl-tRNA synthetase (EC 6.1.1.10).
